A biochemical reaction

Equation
Acyl-CoA + 2-O-(alpha-D-Mannosyl)-1-phosphatidyl-1D-myo-inositol <=> CoA + 2-O-(6-O-Acyl-alpha-D-mannosyl)-1-phosphatidyl-1D-myo-inositol

Compounds
* CoA (C00010, C21H36N7O16P3S)
* Acyl-CoA (C00040, C22H35N7O17P3SR)
* 2-O-(alpha-D-Mannosyl)-1-phosphatidyl-1D-myo-inositol (C21606, C17H27O18PR2)
* 2-O-(6-O-Acyl-alpha-D-mannosyl)-1-phosphatidyl-1D-myo-inositol (C21609, C18H26O19PR3)

Substrate-product pairs
* CoA / Acyl-CoA (RC00004)
* 2-O-(alpha-D-Mannosyl)-1-phosphatidyl-1D-myo-inositol / 2-O-(6-O-Acyl-alpha-D-mannosyl)-1-phosphatidyl-1D-myo-inositol (RC00041)

This reaction is acyl-CoA:2-O-alpha-D-mannosyl-1-phosphatidyl-1D-myo-inositol acyltransferase.
KEGG reaction R11782

Enzymes
* phosphatidylinositol dimannoside acyltransferase (EC 2.3.1.265)

Orthologs
* phosphatidylinositol dimannoside acyltransferase (ptfP1, K22311)

Comment
* Same as: R12039

Cross-references
* RHEA: 47415
